Purine metabolism in Pseudomonas putida
Subsystem of Taffi2014 - Extension of metabolic reconstruction of Pseudomonas putida KT2440 with aerobic pathway of PCBs degradation (BioModels MODEL1407250000), a genome-scale metabolic model of Pseudomonas putida. It holds 1 reaction and 1 gene.

1. glutamine phosphoribosyldiphosphate amidotransferase, EC 2.4.2.14
   L-Glutamine + H2O + 5-Phospho-alpha-D-ribose 1-diphosphate -> L-Glutamate + Diphosphate + 5-Phospho-beta-D-ribosylamine  (cytoplasm)
   Genes: PP_2000
   Evidence: PMID 12534463, 11145267